Nafenopin
Mus musculus, Comparative Toxicogenomics Database, MeSH D009255

Nafenopin results in increased expression of protein:
- Hmox1 (PMID 25690736)

Nafenopin results in increased activity of protein:
- Ppara (PMID 7684926)

Effects on cell and tissue processes:
- Nafenopin inhibits the reaction [MYC protein results in increased apoptotic process], in Hepatocytes (PMID 10449034)
- Nafenopin results in decreased apoptotic process, in Hepatocytes (PMID 10449034)
